EC 3.4.23.43: prepilin peptidase (BRENDA)
Reaction: typically cleaves a -Gly-/-Phe- bond to release an N-terminal, basic peptide of 5-8 residues from type IV prepilin, and then N-methylates the new N-terminal amino group, the methyl donor being S-adenosyl-L-methionine
Class: Hydrolases > Acting on peptide bonds (peptidases) > Aspartic endopeptidases
Synonyms: More, Pilin leader peptidase, proteinase, pilin precursor, prepilin peptidase PilD/XcpA, proepilin peptidase PulO, PulO prepilin peptidase, type 4 prepilin peptidase, TFPP, VcpD, Prepilin peptidase, PilD, PibD, PilU, type IV prepilin peptidase, XcpA, preflagellin peptidase, TadV protein, TcpJ, type IV prepilin-like peptidase, PulO, XpsO, PilD-like protein, ComC, type 4 prepilin-like proteins leader peptide-processing enzyme, HofD, pre-pseudopilin peptidase

Protein:
- Pseudomonas aeruginosa, Vibrio cholerae serotype O1, Legionella pneumophila, Klebsiella oxytoca, Klebsiella pneumoniae, Escherichia coli, Vibrio vulnificus, Methanococcus maripaludis, Methanococcus voltae, Saccharolobus solfataricus, Shewanella oneidensis, Shewanella oneidensis MR-1 / ATCC 700550, Haloferax volcanii, Streptococcus sanguinis, Streptococcus sanguinis 2908, Acinetobacter nosocomialis, Acinetobacter nosocomialis M2 [Lory 1997, LaPointe 2000, Bally 1992, Liles 1999, Marsh 1998, Pugsley 1992, Dupuy 2004, Akahane 2005, Paranjpye 2007, Ng 2006, Bouhenni 2010, Carter 2010, Gimenez 2015, Berry 2019, Santos-Moreno 2017, Harding 2016]
- gene comC; Bacillus subtilis [Dupuy 2004]
- gene fppA; Pseudomonas aeruginosa [de Bentzmann 2006]
- gene outO; Dickeya chrysanthemi [Dupuy 2004]
- gene pilD; Legionella pneumoniae, Neisseria gonorrhoeae, Pseudomonas aeruginosa [Dupuy 2004]
- gene tadV of the tad locus; Aggregatibacter actinomycetemcomitans [Tomich 2006]
- gene tcpJ; Vibrio cholerae serotype O1 [Dupuy 2004]
- gene vvpD; Vibrio vulnificus [Dupuy 2004]
- gene xpsO; Xanthomonas campestris [Dupuy 2004]
- genes gspO and pppA; Escherichia coli [Dupuy 2004]
- pilD mutant strain; Pseudomonas aeruginosa, Pseudomonas aeruginosa mutant [Nunn 1992]
- hofD (P72640); Synechocystis sp. [Linhartova 2014]
- pibD (Q6IFS8) (gene pibD); Saccharolobus solfataricus [Szabo 2006]
- pilD (P22610); Pseudomonas aeruginosa, Pseudomonas aeruginosa ATCC 15692 [Bernard 2009, Aly 2013]

Reaction and mechanism:
- typically cleaves a -Gly-/-Phe- bond to release an N-terminal, basic peptide of 5-8 residues from type IV prepilin, and then N-methylates the new N-terminal amino group, the methyl donor being S-adenosyl-L-methionine (Asp17 and Asp78 are the catalytic residues); Pseudomonas aeruginosa [de Bentzmann 2006]
- typically cleaves a -Gly-/-Phe- bond to release an N-terminal, basic peptide of 5-8 residues from type IV prepilin, and then N-methylates the new N-terminal amino group, the methyl donor being S-adenosyl-L-methionine (Asp80 and Asp23 are the catalytic residues); Saccharolobus solfataricus [Szabo 2006]

Natural substrates and products:
- enzyme additionally catalyzes S-adenosyl methionine-dependent methylation of the mature pilin; Pseudomonas aeruginosa, Pseudomonas aeruginosa ATCC 15692 [Aly 2013]
- processing by the prepilin peptidase PilD occurs after Gly-1; Streptococcus sanguinis, Streptococcus sanguinis 2908 [Berry 2019]
- the enzyme is involved in secretion of pullulanase; Klebsiella pneumoniae [Dupuy 2004]
- the enzyme is involved in type II secretion pathway and intracellular survival; Legionella pneumoniae [Dupuy 2004]
- the loss of PilD significantly reduces the ability of Vibrio vulnificus to persist in Crassostrea virginica over a 66 h interval, strongly suggesting that pili expressed by this bacterium play a role in colonization or persistence in oysters; Vibrio vulnificus [Paranjpye 2007]
- Flp1 prepilin + H2O -> Flp1 pilin + Flp1 prepilin leader peptide (the enzyme is required for maturation of the Flp1 pilin and TadE and TadF pseudopilins which are essential for adhesion of the bacterium to surfaces and formation of strong biofilms); Aggregatibacter actinomycetemcomitans [Tomich 2006]
- GspG prepseudopilin + H2O -> GspG pseudopilin + GspG prepseudopilin leader peptide; Acinetobacter nosocomialis, Acinetobacter nosocomialis M2 [Harding 2016]
- preflagellin + H2O -> flagellin + preflagellin leader peptide; Saccharolobus solfataricus, Haloferax volcanii [Szabo 2006, Gimenez 2015]
- prepilin PilA + H2O -> ? (product: cosynthesis of PilD with its full-length substrate, PilA, leads to complete cleavage of the substrate signal peptides); Pseudomonas aeruginosa, Pseudomonas aeruginosa ATCC 15692 [Aly 2013]
- prepilin PilA + H2O -> pilin PilA + prepilin PilA leader peptide; Streptococcus sanguinis, Streptococcus sanguinis 2908 [Berry 2019]
- prepilin PilB + H2O -> pilin PilB + prepilin PilB leader peptide; Streptococcus sanguinis, Streptococcus sanguinis 2908 [Berry 2019]
- prepilin PilC + H2O -> pilin PilC + prepilin PilC leader peptide; Streptococcus sanguinis, Streptococcus sanguinis 2908 [Berry 2019]
- prepilin PilE1 + H2O -> pilin PilE1 + prepilin PilE1 leader peptide; Streptococcus sanguinis, Streptococcus sanguinis 2908 [Berry 2019]
- prepilin type IV + H2O -> pilin type IV + leader peptide (prepilin maturation is required for extracellular protein secretion, and competence state and DNA uptake, overview); Bacillus subtilis [Dupuy 2004]
- prepilin type IV + H2O -> pilin type IV + prepilin type IV leader peptide; Saccharolobus solfataricus, Haloferax volcanii [Szabo 2006, Gimenez 2015]
- prepilin type IV + H2O -> pilin type IV + prepilin type IV leader peptide (prepilin maturation is required for extracellular protein secretion and DNA uptake, overview); Escherichia coli, Pseudomonas aeruginosa, Neisseria gonorrhoeae, Klebsiella pneumoniae, Vibrio cholerae serotype O1, Legionella pneumoniae [Dupuy 2004]
- prepilin type IV + H2O -> pilin type IV + prepilin type IV leader peptide (prepilin maturation is required for extracellular protein secretion of degradative enzymes and DNA uptake, overview); Dickeya chrysanthemi, Xanthomonas campestris, Vibrio vulnificus [Dupuy 2004]
- PulG prepseudopilin + H2O -> PulG pseudopilin + ?; Klebsiella oxytoca [Santos-Moreno 2017]
- TadE prepseudopilin + H2O -> TadE pseudopilin + TadE prepseudopilin leader peptide (the enzyme is required for maturation of the Flp1 pilin and TadE and TadF pilin-like proteins which are essential for adhesion of the bacterium to surfaces and formation of strong biofilms); Aggregatibacter actinomycetemcomitans [Tomich 2006]
- TadF prepseudopilin + H2O -> TadF pseudopilin + TadF prepseudopilin leader peptide (the enzyme is required for maturation of the Flp1 pilin and TadE and TadF pilin-like proteins which are essential for adhesion of the bacterium to surfaces and formation of strong biofilms); Aggregatibacter actinomycetemcomitans [Tomich 2006]
- type IV Flp1 prepilin + H2O -> type IV Flp1 pilin + type IV Flp1 prepilin leader peptide (maturation of pilin type IV, the enzyme is involved in the assembly of type IVb pili required for motility and attachment, overview); Pseudomonas aeruginosa [de Bentzmann 2006]

Substrates and products:
- activity rate with different recombinant mutants of Flp1, TadE, and TadF constructed by site-directed mutagenesis and expressed in Escherichia coli, overview; Aggregatibacter actinomycetemcomitans [Tomich 2006]
- additionally catalyzes the N-methylation of the newly exposed N-terminal amino acid; Pseudomonas aeruginosa [Lory 1997, Bally 1992]
- function in protein secretion; Legionella pneumophila [Liles 1999]
- processing of Eps preplilin-like proteins and Msh prepilins required for cholera toxin secretion; Vibrio cholerae serotype O1 [Marsh 1998]
- the enzyme cleaves sugar-binding proteins unique to Sulfolobus solfataricus; Saccharolobus solfataricus [Szabo 2006]
- Flp1 prepilin + H2O -> Flp1 pilin + Flp1 prepilin leader peptide; Aggregatibacter actinomycetemcomitans [Tomich 2006]
- Msh prepilin + H2O -> ?; Shewanella oneidensis, Shewanella oneidensis MR-1 / ATCC 700550 [Bouhenni 2010]
- pilin type-IV precursor + H2O -> pilin type-IV; Pseudomonas aeruginosa [Lory 1997, Bally 1992]
- PilS2 + H2O -> ? (precursor of the major pilus subunit); Pseudomonas aeruginosa [Carter 2010]
- prepilin type IV + H2O -> pilin type IV + leader peptide; Bacillus subtilis [Dupuy 2004]
- prepilin type IV + H2O -> pilin type IV + prepilin type IV leader peptide; Neisseria gonorrhoeae, Klebsiella pneumoniae, Dickeya chrysanthemi, Xanthomonas campestris, Vibrio vulnificus, Legionella pneumoniae [Dupuy 2004]
- prepilin type IV + H2O -> pilin type IV + prepilin type IV leader peptide (the consensus sequence of the cleavage site is Gly-Phe or Gly-Met within Gly-Phe/Met-Thr-Leu-Ile/Leu-Glu); Escherichia coli, Pseudomonas aeruginosa, Vibrio cholerae serotype O1 [Dupuy 2004]
- prePulG + H2O processing of proteins which are required for pullulanase secretion; products: (not stated); Klebsiella oxytoca [Pugsley 1992]
- T2S prepseudopilin + H2O -> ?; Shewanella oneidensis, Shewanella oneidensis MR-1 / ATCC 700550 [Bouhenni 2010]
- TadE prepseudopilin + H2O -> TadE pseudopilin + TadE prepseudopilin leader peptide; Aggregatibacter actinomycetemcomitans [Tomich 2006]
- TadF prepseudopilin + H2O -> TadF pseudopilin + TadF prepseudopilin leader peptide; Aggregatibacter actinomycetemcomitans [Tomich 2006]
- TcpA + H2O -> ? (prepilin-containing membrane preparation); Vibrio cholerae serotype O1 [LaPointe 2000]
- type IV Flp1 prepilin + H2O -> type IV Flp1 pilin + type IV Flp1 prepilin leader peptide; Pseudomonas aeruginosa [de Bentzmann 2006]
- type IV prepilin + H2O -> ?; Shewanella oneidensis, Shewanella oneidensis MR-1 / ATCC 700550 [Bouhenni 2010]

Metals and ions:
- Zn2+ (PilD is a zinc-binding protein. Zinc is required for the N-terminal methylation of the mature pilin, but not for signal peptide cleavage); Pseudomonas aeruginosa [Aly 2013]

Inhibitors (-):
- no inhibition by inhibitors of cysteine proteases, serine proteases, metallopeptidases, aminopeptidases, aspartic proteases; Vibrio cholerae serotype O1 [LaPointe 2000]
- 1-ethyl-3-(3-dimethylaminopropyl)carbodiimide hydrochloride/glycinamide (inhibitor for acid proteases); Vibrio cholerae serotype O1 [LaPointe 2000]
- iodoacetamide; Pseudomonas aeruginosa [Lory 1997]
- N-ethylmaleimide; Pseudomonas aeruginosa [Lory 1997]
- p-chloromercuribenzoate; Pseudomonas aeruginosa [Lory 1997]
- p-chloromercuriphenylsulfonate; Pseudomonas aeruginosa [Lory 1997]

KM:
- 0.65 mM for prepilin type IV; Pseudomonas aeruginosa [Dupuy 2004]

kcat:
- 3 s-1 for prepilin type IV; Pseudomonas aeruginosa [Dupuy 2004]

Function:
- metabolism (prepilin peptidase cleaves the positively charged peptide anchor on the cytoplasmic face of the transmembrane segment); Klebsiella oxytoca [Santos-Moreno 2017]
- metabolism (the enzyme is needed for maturation of preflagellins and other type IV pilin-like proteins); Haloferax volcanii, Saccharolobus solfataricus [Gimenez 2015]
- physiological function (a prepilin peptidase pilD null mutant accumulates an unprocessed form of the major pilin PilA1 and its non-glycosylated derivative. The mutant strain has aberrant membrane ultrastructure and does not grow photoautotrophically because the synthesis of Photosystem II subunits is abolished. Other membrane components such as Photosystem I and ATP synthase are synthesized at levels comparable to the control strain. Proliferation of the pilD mutant strain is rescued by elimination of the pilA1 gene. PilA1 co-immunoprecipitates with the SecY translocase and the YidC insertase, and both of these essential translocon components are degraded in the mutant); Synechocystis sp. [Linhartova 2014]
- physiological function (pilD mutant is unable to produce pili. PilD deficiency also leads to a nonfunctional type II secretion system. Loss of metal reduction in a PilD mutant is due to a type II secretion deficiency, and therefore the absence of c-cytochromes from the outer surface of MR-1 cells, and not the loss of pili or flagella); Shewanella oneidensis [Bouhenni 2010]

Localisation:
- extracellular; Pseudomonas aeruginosa [Nunn 1992]
- membrane (integral membrane protein); Klebsiella oxytoca [Santos-Moreno 2017]
- membrane (integral protein); Bacillus subtilis, Escherichia coli, Pseudomonas aeruginosa, Neisseria gonorrhoeae, Klebsiella pneumoniae, Dickeya chrysanthemi, Xanthomonas campestris, Vibrio cholerae serotype O1, Vibrio vulnificus, Legionella pneumoniae [Dupuy 2004]
- membrane (membrane topology, overview); Saccharolobus solfataricus [Szabo 2006]

Variants:
- A129V random mutagenesis, DNA sequence determination, inactive mutant; Escherichia coli [Akahane 2005]
- A92V random mutagenesis, DNA sequence determination, reduced activity compared to the wild-type enzyme; Escherichia coli [Akahane 2005]
- C170R random mutagenesis, DNA sequence determination, inactive mutant; Escherichia coli [Akahane 2005]
- C200R random mutagenesis, DNA sequence determination, inactive mutant; Escherichia coli [Akahane 2005]
- C51A (activity identical to wild-type); Vibrio cholerae serotype O1 [LaPointe 2000]
- C73A (activity identical to wild-type); Vibrio cholerae serotype O1 [LaPointe 2000]
- C76A (activity identical to wild-type); Vibrio cholerae serotype O1 [LaPointe 2000]
- D125A (no peptidase activity); Vibrio cholerae serotype O1 [LaPointe 2000]
- D125E (partial peptidase activity); Vibrio cholerae serotype O1 [LaPointe 2000]
- D125N (no peptidase activity); Vibrio cholerae serotype O1 [LaPointe 2000]
- D151N random mutagenesis, DNA sequence determination, inactive mutant; Escherichia coli [Akahane 2005]
- D157A (site-directed mutagenesis, the mutant shows activity similar to the wild-type enzyme); Saccharolobus solfataricus [Szabo 2006]
- D173A (site-directed mutagenesis, the mutant shows activity similar to the wild-type enzyme); Saccharolobus solfataricus [Szabo 2006]
- D17A (site-directed mutagenesis, inactive mutant); Pseudomonas aeruginosa [de Bentzmann 2006]
- D17A/D78A (site-directed mutagenesis, inactive mutant); Pseudomonas aeruginosa [de Bentzmann 2006]
- D180A (site-directed mutagenesis, the mutant shows activity similar to the wild-type enzyme); Saccharolobus solfataricus [Szabo 2006]
- D183N (activity identical to wild-type); Vibrio cholerae serotype O1 [LaPointe 2000]
- D187A (site-directed mutagenesis, the mutant shows reduced activity compared to the wild-type enzyme); Saccharolobus solfataricus [Szabo 2006]
- D187A/D188A (site-directed mutagenesis, inactive mutant); Saccharolobus solfataricus [Szabo 2006]
- D188A (site-directed mutagenesis, the mutant shows reduced activity compared to the wild-type enzyme); Saccharolobus solfataricus [Szabo 2006]
- D189E (partial peptidase activity); Vibrio cholerae serotype O1 [LaPointe 2000]
- D189N (no peptidase activity); Vibrio cholerae serotype O1 [LaPointe 2000]
- D198A (no peptidase activity); Vibrio cholerae serotype O1 [LaPointe 2000]
- D207N (site-directed mutagenesis, the mutant shows activity similar to the wild-type enzyme); Saccharolobus solfataricus [Szabo 2006]
- D23A (site-directed mutagenesis, inactive mutant); Saccharolobus solfataricus [Szabo 2006]
- D30A (site-directed mutagenesis, the mutant shows activity similar to the wild-type enzyme); Saccharolobus solfataricus [Szabo 2006]
- D78A (site-directed mutagenesis, inactive mutant); Pseudomonas aeruginosa [de Bentzmann 2006]
- D80A (site-directed mutagenesis, inactive mutant); Saccharolobus solfataricus [Szabo 2006]
- D80E (site-directed mutagenesis, the mutant shows reduced activity compared to the wild-type enzyme); Saccharolobus solfataricus [Szabo 2006]
- D91N random mutagenesis, DNA sequence determination, inactive mutant; Escherichia coli [Akahane 2005]
- E125G random mutagenesis, DNA sequence determination, highly reduced activity compared to the wild-type enzyme; Escherichia coli [Akahane 2005]
- E88A (activity identical to wild-type); Vibrio cholerae serotype O1 [LaPointe 2000]
- effects of mutations on membrane topology of mutants, overview; Escherichia coli [Akahane 2005]
- F101L random mutagenesis, DNA sequence determination, highly reduced activity compared to the wild-type enzyme; Escherichia coli [Akahane 2005]
- F30Y random mutagenesis, DNA sequence determination, reduced activity compared to the wild-type enzyme; Escherichia coli [Akahane 2005]
- G95D random mutagenesis, DNA sequence determination, inactive mutant; Escherichia coli [Akahane 2005]
- H76L random mutagenesis, DNA sequence determination, highly reduced activity compared to the wild-type enzyme; Escherichia coli [Akahane 2005]
- H76R random mutagenesis, DNA sequence determination, inactive mutant; Escherichia coli [Akahane 2005]
- I114N random mutagenesis, DNA sequence determination, inactive mutant; Escherichia coli [Akahane 2005]
- I23T random mutagenesis, DNA sequence determination, highly reduced activity compared to the wild-type enzyme; Escherichia coli [Akahane 2005]
- I24V random mutagenesis, DNA sequence determination, reduced activity compared to the wild-type enzyme; Escherichia coli [Akahane 2005]
- K138R random mutagenesis, DNA sequence determination, reduced activity compared to the wild-type enzyme; Escherichia coli [Akahane 2005]
- K188R random mutagenesis, DNA sequence determination, highly reduced activity compared to the wild-type enzyme; Escherichia coli [Akahane 2005]
- K191A (activity identical to wild-type); Vibrio cholerae serotype O1 [LaPointe 2000]
- K191E random mutagenesis, DNA sequence determination, inactive mutant; Escherichia coli [Akahane 2005]
- K45R random mutagenesis, DNA sequence determination, reduced activity compared to the wild-type enzyme; Escherichia coli [Akahane 2005]
- L136P random mutagenesis, DNA sequence determination, inactive mutant; Escherichia coli [Akahane 2005]
- L66S random mutagenesis, DNA sequence determination, reduced activity compared to the wild-type enzyme; Escherichia coli [Akahane 2005]
- L81P random mutagenesis, DNA sequence determination, inactive mutant; Escherichia coli [Akahane 2005]
- L93P random mutagenesis, DNA sequence determination, inactive mutant; Escherichia coli [Akahane 2005]
- L96S random mutagenesis, DNA sequence determination, reduced activity compared to the wild-type enzyme; Escherichia coli [Akahane 2005]
- L97I random mutagenesis, DNA sequence determination, reduced activity compared to the wild-type enzyme; Escherichia coli [Akahane 2005]
- L97S random mutagenesis, DNA sequence determination, highly reduced activity compared to the wild-type enzyme; Escherichia coli [Akahane 2005]
- M110R random mutagenesis, DNA sequence determination, inactive mutant; Escherichia coli [Akahane 2005]
- M87K random mutagenesis, DNA sequence determination, inactive mutant; Escherichia coli [Akahane 2005]
- N210D random mutagenesis, DNA sequence determination, reduced activity compared to the wild-type enzyme; Escherichia coli [Akahane 2005]
- Q86R random mutagenesis, DNA sequence determination, inactive mutant; Escherichia coli [Akahane 2005]
- S112P random mutagenesis, DNA sequence determination, inactive mutant; Escherichia coli [Akahane 2005]
- S172A (activity identical to wild-type); Vibrio cholerae serotype O1 [LaPointe 2000]
- S18A (activity identical to wild-type); Vibrio cholerae serotype O1 [LaPointe 2000]
- S46A (activity identical to wild-type); Vibrio cholerae serotype O1 [LaPointe 2000]
- S65A (activity identical to wild-type); Vibrio cholerae serotype O1 [LaPointe 2000]
- S81L (activity identical to wild-type); Vibrio cholerae serotype O1 [LaPointe 2000]
- S82L random mutagenesis, DNA sequence determination, inactive mutant; Escherichia coli [Akahane 2005]
- T102A random mutagenesis, DNA sequence determination, highly reduced activity compared to the wild-type enzyme; Escherichia coli [Akahane 2005]
- T128N random mutagenesis, DNA sequence determination, inactive mutant; Escherichia coli [Akahane 2005]
- V132D random mutagenesis, DNA sequence determination, inactive mutant; Escherichia coli [Akahane 2005]
- V140D random mutagenesis, DNA sequence determination, highly reduced activity compared to the wild-type enzyme; Escherichia coli [Akahane 2005]
- W153R random mutagenesis, DNA sequence determination, reduced activity compared to the wild-type enzyme; Escherichia coli [Akahane 2005]
- W161R random mutagenesis, DNA sequence determination, inactive mutant; Escherichia coli [Akahane 2005]
- W169G random mutagenesis, DNA sequence determination, reduced activity compared to the wild-type enzyme; Escherichia coli [Akahane 2005]
- W185R random mutagenesis, DNA sequence determination, highly reduced activity compared to the wild-type enzyme; Escherichia coli [Akahane 2005]
- W55R random mutagenesis, DNA sequence determination, inactive mutant; Escherichia coli [Akahane 2005]
- Y212C random mutagenesis, DNA sequence determination, highly reduced activity compared to the wild-type enzyme; Escherichia coli [Akahane 2005]

Subunits:
- the cytoplasmic domain contains two pairs of conserved Cys residues important for activity; Bacillus subtilis, Escherichia coli, Pseudomonas aeruginosa, Neisseria gonorrhoeae, Klebsiella pneumoniae, Dickeya chrysanthemi, Xanthomonas campestris, Vibrio cholerae serotype O1, Vibrio vulnificus, Legionella pneumoniae [Dupuy 2004]

pI:
- 5.3; Klebsiella pneumoniae [Dupuy 2004]
- 9.1; Xanthomonas campestris [Dupuy 2004]

Cloning:
- expression in Escherichia coli in inner membrane vesicles; Saccharolobus solfataricus [Szabo 2006]
- gene fppA, DNA and amino acid sequence determination and analysis, expression of wild-type and mutants in strain PAO1, method optimization; Pseudomonas aeruginosa [de Bentzmann 2006]
- gene pilU, expression of wild-type and mutant enzymes from plasmid R64 in strain DH5alpha and BL21(DE3); Escherichia coli [Akahane 2005]
- gene tadV, DNA and amino acid sequence determination and analysis, functional expression of wild-type enzyme in Escherichia coli strain BL21(DE3); Aggregatibacter actinomycetemcomitans [Tomich 2006]
- pilD mutants with excretion defect, expression in Escherichia coli DH5alpha; Pseudomonas aeruginosa [Nunn 1992]

Purification:
- native enzyme from membrane by detergent solubilization and immunoaffinity chromatography; Pseudomonas aeruginosa [Dupuy 2004]
- native TadV partially from Actinobacillus actinomycetemcomitans strains; Aggregatibacter actinomycetemcomitans [Tomich 2006]
- recombinant enzyme from Escherichia coli inner membrane vesicles; Saccharolobus solfataricus [Szabo 2006]

Application:
- medicine (the pathogenicity island PAPI-1 may have evolved by acquisition of a conjugation system but because of its dependence on an essential chromosomal determinant, its transfer is restricted to Pseudomonas aeruginosa or other species capable of providing a functional prepilin peptidase); Pseudomonas aeruginosa [Carter 2010]
- synthesis (scaled-up synthesis of PilD, followed by solubilization in dodecyl-beta-D-maltoside and chromatography, leads to a pure enzyme that retains its known biochemical activities); Pseudomonas aeruginosa [Aly 2013]

Names used:
- the enzyme belongs to the A24 peptidase family; Bacillus subtilis, Escherichia coli, Pseudomonas aeruginosa, Neisseria gonorrhoeae, Klebsiella pneumoniae, Dickeya chrysanthemi, Xanthomonas campestris, Vibrio cholerae serotype O1, Vibrio vulnificus, Legionella pneumoniae [Dupuy 2004]
- the enzyme belongs to the family of aspartic proteases; Saccharolobus solfataricus [Szabo 2006]
- ComC; Bacillus subtilis [Dupuy 2004]
- HofD; Synechocystis sp. [Linhartova 2014]
- PibD; Saccharolobus solfataricus, Haloferax volcanii [Szabo 2006, Gimenez 2015]
- PilD; Pseudomonas aeruginosa, Neisseria gonorrhoeae, Vibrio vulnificus, Escherichia coli, Saccharolobus solfataricus, Methanococcus maripaludis, Methanococcus voltae, Shewanella oneidensis, Synechocystis sp., Streptococcus sanguinis, Acinetobacter nosocomialis [Dupuy 2004, Paranjpye 2007, Ng 2006, Bouhenni 2010, Carter 2010, Aly 2013, Linhartova 2014, Berry 2019, Harding 2016]
- PilD-like protein; Legionella pneumoniae [Dupuy 2004]
- PilU; Escherichia coli [Akahane 2005]
- pre-pseudopilin peptidase; Acinetobacter nosocomialis [Harding 2016]
- preflagellin peptidase; Saccharolobus solfataricus [Szabo 2006]
- Prepilin peptidase; Pseudomonas aeruginosa [Bernard 2009]
- PulO; Klebsiella pneumoniae [Dupuy 2004]
- TadV protein; Aggregatibacter actinomycetemcomitans [Tomich 2006]
- TcpJ; Vibrio cholerae serotype O1 [Dupuy 2004]
- type 4 prepilin-like proteins leader peptide-processing enzyme; Synechocystis sp. [Linhartova 2014]
- type IV prepilin peptidase; Pseudomonas aeruginosa, Vibrio cholerae serotype O1, Saccharolobus solfataricus, Haloferax volcanii, Acinetobacter nosocomialis [Dupuy 2004, Szabo 2006, Gimenez 2015, Harding 2016]
- type IV prepilin-like peptidase; Bacillus subtilis, Escherichia coli, Klebsiella pneumoniae, Xanthomonas campestris [Dupuy 2004]
- XcpA; Pseudomonas aeruginosa [Dupuy 2004]
- XpsO; Xanthomonas campestris [Dupuy 2004]

Organism:
- gene pilU; Escherichia coli [Akahane 2005]

References:
[Lory 1997] Lory, S.; Strom, M.S. Structure-function relationship of type-IV prepilin peptidase of Pseudomonas aeruginosa (1997), Gene, 192, 117-121.
[LaPointe 2000] LaPointe, C.F.; Taylor, R.K. The type 4 prepilin peptidases comprise a novel family of aspartic acid proteases (2000), J. Biol. Chem., 275, 1502-1510.
[Bally 1992] Bally, M.; Filloux, A.; Akrim, M.; Ball, G.; Lazdunski, A.; Tommassen, J. Protein secretion in Pseudomonas aeruginosa: characterization of seven xcp genes and processing of secretory apparatus components by prepilin peptidase (1992), Mol. Microbiol., 6, 1121-1131.
[Liles 1999] Liles, M.R.; Edelstein, P.H.; Cianciotto, N.P. The prepilin peptidase is required for protein secretion by and the virulence of the intracellular pathogen Legionella pneumophila (1999), Mol. Microbiol., 31, 959-970.
[Marsh 1998] Marsh, J.W.; Taylor, R.K. Identification of the Vibrio cholerae type 4 prepilin peptidase required for cholera toxin secretion and pilus formation (1998), Mol. Microbiol., 29, 1481-1492.
[Pugsley 1992] Pugsley, A.P.; Dupuy, B. An enzyme with type IV prepilin peptidase activity is required to process components of the general extracellular protein secretion pathway of Klebsiella oxytoca (1992), Mol. Microbiol., 6, 751-760.
[Nunn 1992] Nunn, D.N.; Lory, S. Components of the protein-excretion apparatus of Pseudomonas aeruginosa are processed by the type IV prepilin peptidase (1992), Proc. Natl. Acad. Sci. USA, 89, 47-51.
[Dupuy 2004] Dupuy, B.; Deghmane, A.; Taha, M. Type IV prepilin peptidase (2004), Handbook of Proteolytic Enzymes (Barrett, J. ; Rawlings, N. D. ; Woessner, J. F. , eds. ), 1, 204-208.
[Szabo 2006] Szabo, Z.; Albers, S.V.; Driessen, A.J. Active-site residues in the type IV prepilin peptidase homologue PibD from the archaeon Sulfolobus solfataricus (2006), J. Bacteriol., 188, 1437-1443.
[de Bentzmann 2006] de Bentzmann, S.; Aurouze, M.; Ball, G.; Filloux, A. FppA, a novel Pseudomonas aeruginosa prepilin peptidase involved in assembly of type IVb pili (2006), J. Bacteriol., 188, 4851-4860.
[Tomich 2006] Tomich, M.; Fine, D.H.; Figurski, D.H. The TadV protein of Actinobacillus actinomycetemcomitans is a novel aspartic acid prepilin peptidase required for maturation of the Flp1 pilin and TadE and TadF pseudopilins (2006), J. Bacteriol., 188, 6899-6914.
[Akahane 2005] Akahane, K.; Sakai, D.; Furuya, N.; Komano, T. Analysis of the pilU gene for the prepilin peptidase involved in the biogenesis of type IV pili encoded by plasmid R64 (2005), Mol. Genet. Genomics, 273, 350-359.
[Paranjpye 2007] Paranjpye, R.N.; Johnson, A.B.; Baxter, A.E.; Strom, M.S. Role of type IV pilins in persistence of Vibrio vulnificus in Crassostrea virginica oysters (2007), Appl. Environ. Microbiol., 73, 5041-5044.
[Ng 2006] Ng, S.Y.; Chaban, B.; Jarrell, K.F. Archaeal flagella, bacterial flagella and type IV pili: a comparison of genes and posttranslational modifications (2006), J. Mol. Microbiol. Biotechnol., 11, 167-191.
[Bernard 2009] Bernard, C.S.; Bordi, C.; Termine, E.; Filloux, A.; de Bentzmann, S. Organization and PprB-dependent control of the Pseudomonas aeruginosa tad Locus, involved in Flp pilus biology (2009), J. Bacteriol., 191, 1961-1973.
[Bouhenni 2010] Bouhenni, R.; Vora, G.; Biffinger, J.; Shirodkar, S.; Brockman, K.; Ray, R.; Wu, P.; Johnson, B.; Biddle, E.; Marshall, M.; Fitzgerald, L.; Little, B.; Fredrickson, J.; Beliaev, A.; Ringeisen, B.; Saffarini, D. The role of Shewanella oneidensis MR-1 outer surface structures in extracellular electron transfer (2010), Electroanalysis, 22, 856-864.
[Carter 2010] Carter, M.Q.; Chen, J.; Lory, S. The Pseudomonas aeruginosa pathogenicity island PAPI-1 is transferred via a novel type IV pilus (2010), J. Bacteriol., 192, 3249-3258.
[Aly 2013] Aly, K.A.; Beebe, E.T.; Chan, C.H.; Goren, M.A.; Sepulveda, C.; Makino, S.; Fox, B.G.; Forest, K.T. Cell-free production of integral membrane aspartic acid proteases reveals zinc-dependent methyltransferase activity of the Pseudomonas aeruginosa prepilin peptidase PilD (2013), MicrobiologyOpen, 2, 94-104.
[Linhartova 2014] Linhartova, M.; Bucinska, L.; Halada, P.; Jecmen, T.; Setlik, J.; Komenda, J.; Sobotka, R. Accumulation of the Type IV prepilin triggers degradation of SecY and YidC and inhibits synthesis of Photosystem II proteins in the cyanobacterium Synechocystis PCC 6803 (2014), Mol. Microbiol., 93, 1207-1223.
[Gimenez 2015] Gimenez, M.; Cerletti, M.; De Castro, R. Archaeal membrane-associated proteases Insights on Haloferax volcanii and other haloarchaea (2015), Front. Microbiol., 6, 39 .
[Berry 2019] Berry, J.L.; Gurung, I.; Anonsen, J.H.; Spielman, I.; Harper, E.; Hall, A.M.J.; Goosens, V.J.; Raynaud, C.; Koomey, M.; Biais, N.; Matthews, S.; Pelicic, V. Global biochemical and structural analysis of the type IV pilus from the Gram-positive bacterium Streptococcus sanguinis (2019), J. Biol. Chem., 294, 6796-6808 .
[Santos-Moreno 2017] Santos-Moreno, J.; East, A.; Guilvout, I.; Nadeau, N.; Bond, P.J.; Tran Van Nhieu, G.; Francetic, O. Polar N-terminal residues conserved in type 2 secretion pseudopilins determine subunit targeting and membrane extraction steps during fibre assembly (2017), J. Mol. Biol., 429, 1746-1765 .
[Harding 2016] Harding, C.M.; Kinsella, R.L.; Palmer, L.D.; Skaar, E.P.; Feldman, M.F. Medically relevant Acinetobacter species require a type II secretion system and specific membrane-associated chaperones for the export of multiple substrates and full virulence (2016), PLoS Pathog., 12, e1005391 .